iIS312_Trypomastigote: *Glycerophospholipid metabolism
Organism: Trypanosoma cruzi Dm28c
23 reactions and 20 genes.

- ATP C10H12N5O13P3 + (R)-Glycerate -> 3-Phospho-D-glycerate + ADP C10H12N5O10P2 + H+ in the cytosol. Glycerate kinase (EC 2.7.1.31), encoded by TCDM_06036. Closed in the default model.
- 0.01 1 2 Diacylglycerol L major + ATP C10H12N5O13P3 -> ADP C10H12N5O10P2 + H+ + 0.01 Phosphatidate in the mitochondria. Diacylglycerol kinase (L. major), encoded by TCDM_03858 or TCDM_06500.
- CTP + H+ + 0.01 Phosphatidate -> 0.01 CDP diacylglycerol L major + Diphosphate in the mitochondria. Phosphatidate cytidylyltransferase (L. major), encoded by TCDM_05799 or TCDM_11087.
- 0.01 CDP diacylglycerol L major + Glycerol 3-phosphate -> CMP + H+ + 0.01 Phosphatidylglycerophosphate L major in the mitochondria. CDPdiacylglycerol:sn-glycerol-3-phosphate 3-phosphatidyltransferase, encoded by TCDM_07999.
- H2O + 0.01 Phosphatidylglycerophosphate L major -> 0.01 Phosphatidylglycerol L major + Phosphate in the mitochondria. Phosphatidylglycerol phosphate phosphatase A (L. major), mitochondrial, no gene assigned.
- 0.01 CDP diacylglycerol L major + 0.01 Phosphatidylglycerol L major -> 0.01 Cardiolipin L major + CMP + H+ in the mitochondria. Cardiolipin synthase (L. major), mitochondrial, encoded by TCDM_04741. Closed in the default model.
- CTP + Ethanolamine phosphate + H+ -> CDPethanolamine + Diphosphate in the mitochondria. Ethanolamine-phosphate cytidylyltransferase, encoded by TCDM_04398.
- 0.01 1 2 Diacylglycerol L major + CDPethanolamine -> CMP + H+ + 0.01 Phosphatidylethanolamine in the mitochondria. Ethanolaminephosphotransferase (L. major), encoded by TCDM_03477.
- 0.08 Alpha Linoyl CoA n C1839 12 15CoA + 0.08 Gamma Linoyl CoA n C1836 9 12CoA + Glycerol 3-phosphate + 0.29 Linoleoyl CoA n C1829 12CoA + 0.33 Oleoyl CoA n C1819CoA + 0.09 Palmitoyl-CoA (n-C16:0CoA) + 0.1 Stearyl CoA n C180CoA + 0.03 Tetradecanoyl-CoA (n-C14:0CoA) -> 0.01 1 Acyl sn glycerol 3 phosphate L major + CoA in the mitochondria. Glycerol-3-phosphate acyltransferase (L. major), encoded by TCDM_09951.
- 0.01 1 Acyl sn glycerol 3 phosphate L major + 0.08 Alpha Linoyl CoA n C1839 12 15CoA + 0.08 Gamma Linoyl CoA n C1836 9 12CoA + 0.29 Linoleoyl CoA n C1829 12CoA + 0.33 Oleoyl CoA n C1819CoA + 0.09 Palmitoyl-CoA (n-C16:0CoA) + 0.1 Stearyl CoA n C180CoA + 0.03 Tetradecanoyl-CoA (n-C14:0CoA) -> CoA + 0.01 Phosphatidate in the mitochondria. 1-acylglycerol-3-phosphate O-acyltransferase (L. major), encoded by TCDM_10920. Closed in the default model.
- 0.08 Alpha Linoyl CoA n C1839 12 15CoA + 0.08 Gamma Linoyl CoA n C1836 9 12CoA + Glycerol 3-phosphate + 0.29 Linoleoyl CoA n C1829 12CoA + 0.33 Oleoyl CoA n C1819CoA + 0.09 Palmitoyl-CoA (n-C16:0CoA) + 0.1 Stearyl CoA n C180CoA + 0.03 Tetradecanoyl-CoA (n-C14:0CoA) -> 0.01 1 Acyl sn glycerol 3 phosphate L major + CoA in the cytosol. Glycerol-3-phosphate acyltransferase (L. major), encoded by TCDM_09951.
- 0.01 1 Acyl sn glycerol 3 phosphate L major + 0.08 Alpha Linoyl CoA n C1839 12 15CoA + 0.08 Gamma Linoyl CoA n C1836 9 12CoA + 0.29 Linoleoyl CoA n C1829 12CoA + 0.33 Oleoyl CoA n C1819CoA + 0.09 Palmitoyl-CoA (n-C16:0CoA) + 0.1 Stearyl CoA n C180CoA + 0.03 Tetradecanoyl-CoA (n-C14:0CoA) -> CoA + 0.01 Phosphatidate in the cytosol. 1-acylglycerol-3-phosphate O-acyltransferase (L. major), encoded by TCDM_10920. Closed in the default model.
- CTP + H+ + 0.01 Phosphatidate -> 0.01 CDP diacylglycerol L major + Diphosphate in the cytosol. Phosphatidate cytidylyltransferase (L. major), encoded by TCDM_05799 or TCDM_11087.
- ATP C10H12N5O13P3 + Ethanolamine -> ADP C10H12N5O10P2 + Ethanolamine phosphate + H+ in the cytosol. Ethanolamine kinase, encoded by TCDM_08425. Closed in the default model.
- CTP + Ethanolamine phosphate + H+ -> CDPethanolamine + Diphosphate in the cytosol. Ethanolamine-phosphate cytidylyltransferase, encoded by TCDM_04398.
- 0.01 1 2 Diacylglycerol L major + CDPethanolamine -> CMP + H+ + 0.01 Phosphatidylethanolamine in the cytosol. Ethanolaminephosphotransferase (L. major), encoded by TCDM_03477.
- H+ + 0.01 Phosphatidylserine L major -> CO2 + 0.01 Phosphatidylethanolamine in the mitochondria. Phosphatidylserine decarboxylase (L. major), encoded by TCDM_00004 or TCDM_00016.
- 0.08 Alpha Linoyl CoA n C1839 12 15CoA + Dihydroxyacetone phosphate + 0.08 Gamma Linoyl CoA n C1836 9 12CoA + 0.29 Linoleoyl CoA n C1829 12CoA + 0.33 Oleoyl CoA n C1819CoA + 0.09 Palmitoyl-CoA (n-C16:0CoA) + 0.1 Stearyl CoA n C180CoA + 0.03 Tetradecanoyl-CoA (n-C14:0CoA) -> 0.01 Glycerone phosphate L major + CoA in the peroxisome/glyoxysome. Acyl-CoA:glycerone-phosphate O-acyltransferase, encoded by TCDM_03538. Closed in the default model.
- ATP C10H12N5O13P3 + Choline -> ADP C10H12N5O10P2 + Choline phosphate + H+ in the cytosol. Choline kinase (EC 2.7.1.32), encoded by TCDM_04514.
- 0.01 1 2 Diacylglycerol L major + 0.08 Alpha Linoyl CoA n C1839 12 15CoA + 0.08 Gamma Linoyl CoA n C1836 9 12CoA + 0.29 Linoleoyl CoA n C1829 12CoA + 0.33 Oleoyl CoA n C1819CoA + 0.09 Palmitoyl-CoA (n-C16:0CoA) + 0.1 Stearyl CoA n C180CoA + 0.03 Tetradecanoyl-CoA (n-C14:0CoA) -> CoA + 0.01 Triglyceride L major in the cytosol. Phospholipid:1,2-diacyl-sn-glycerol O-acyltransferase, encoded by TCDM_05768. Closed in the default model.
- H2O + 0.01 Triglyceride L major -> 0.01 1 2 Diacylglycerol L major + 0.08 Alpha linolenic acid 183 + 0.08 Gamma linolenic acid 183 + H+ + 0.09 Hexadecanoate (n-C16:0) + 0.1 Octadecanoate (n-C18:0) + 0.33 Octadecenoate (n-C18:1) + 0.29 Octadecadienoate n C182 + 0.03 Tetradecanoate (n-C14:0) in the cytosol. Lipase, encoded by TCDM_04300 or TCDM_10538.
- 0.01 1 2 Diacylglycerol L major + H2O -> 0.08 Alpha linolenic acid 183 + 0.08 Gamma linolenic acid 183 + H+ + 0.09 Hexadecanoate (n-C16:0) + 0.01 Monoacylglycerol L major + 0.1 Octadecanoate (n-C18:0) + 0.33 Octadecenoate (n-C18:1) + 0.29 Octadecadienoate n C182 + 0.03 Tetradecanoate (n-C14:0) in the cytosol. Lipase, encoded by TCDM_04300 or TCDM_10538.
- H2O + 0.01 Monoacylglycerol L major -> 0.08 Alpha linolenic acid 183 + 0.08 Gamma linolenic acid 183 + Glycerol + H+ + 0.09 Hexadecanoate (n-C16:0) + 0.1 Octadecanoate (n-C18:0) + 0.33 Octadecenoate (n-C18:1) + 0.29 Octadecadienoate n C182 + 0.03 Tetradecanoate (n-C14:0) in the cytosol. Glycerol-ester acylhydrolase (monoacylglycerol lipase), encoded by TCDM_04835. Closed in the default model.

Genes: TCDM_05768, TCDM_04835, TCDM_04300, TCDM_10538, TCDM_06036, TCDM_03858, TCDM_06500, TCDM_04398, TCDM_09951, TCDM_08425, TCDM_00004, TCDM_00016, TCDM_10920, TCDM_03538, TCDM_05799, TCDM_11087, TCDM_04514, TCDM_07999, TCDM_03477, TCDM_04741